Model depicting the known targets of Cucumber mosaic virus (CMV)-2b, Tomato spotted wilt virus (TSWV)-NSs and begomovirus C2 and BC1 proteins in the pathways regulating plant defences and symptomatology
Molecular Insights into Host and Vector Manipulation by Plant Viruses. Véronique Ziegler-Graff. Viruses. 2020 Mar;12(3):263. PMC7150927, F1

Model depicting the known targets of Cucumber mosaic virus (CMV)-2b, Tomato spotted wilt virus (TSWV)-NSs and begomovirus C2 and βC1 proteins in the pathways regulating plant defences and symptomatology. (A) In non-stressed conditions, the level of active jasmonate, Jasmonoyl-Isoleucine (JA-Ile), is very low. JAZ repressors bind to MYC2 to repress its transcriptional activation on downstream genes of the JA signalling pathway. (B) Under herbivore insect attack, the strong increase of JA-Ile triggers the assembly of a JAZ-COI1 co-receptor that will be recruited by the E3-ubiquitin ligase SCFCOI1 (SKP1/Cullin/F-box). JAZ repressors will undergo ubiquitination and be addressed to the 26S proteasome for degradation. (C) The transcription factor MYC2 and others are released and can activate the genes involved in JA response, like those in terpene biosynthesis, glucosinolate production, and other responses (grouped in the red box). During viral infection, viral suppressors of RNA silencing are produced and can antagonise some of these responses. Here are shown four of them, the CMV-2b (panel B), the begomovirus C2, the begomovirus satellite βC1 (panels B and C) and the tospovirus NSs (panel C), interacting with their known targets compromising the SCFCOI1 complex activity (panel B) or some specific gene activations (panel C). Red bar-heads indicate the inhibitory effect of the viral proteins. The regulations between the various host genes are not reported.

Automatic matches of the figure's words to Homo sapiens gene names (unchecked): SKP1, CUL1, C2
